MNXR182394: SHIKIMATE-PQQ-RXN.c.metaexp.CPD-9956_UBIQUINONE-8

Reaction: ubiquinone-8 (MNXM1368798) + shikimate (MNXM602) = ubiquinol-8 (MNXM191) + 3-dehydroshikimate (MNXM611)
Mass and charge balanced.
EC numbers: 1.1.5.8 (quinate/shikimate dehydrogenase (quinone))

The same reaction in each source database:
- ModelSEED rxn37551 (SHIKIMATE-PQQ-RXN.c.metaexp.CPD-9956_UBIQUINONE-8): Shikimate + Ubiquinone-8 = 3-Dehydroshikimate + Ubiquinol-8
- ModelSEED rxn37558 (SHIKIMATE-PQQ-RXN.e.metaexp.CPD-9956_UBIQUINONE-8): Shikimate + Ubiquinone-8 = 3-Dehydroshikimate + Ubiquinol-8
